Organism: Homo sapiens
Category: Metabolite Pathway / Drug Action

Summary
Darifenacin is an M3 muscarinic receptor blocker used to treat urinary incontinence. It can be found under the brand names Emselex and Enablex. Darifenacin blocks M3 muscarinic acetylcholine receptors, which mediate bladder muscle contractions. This block reduces the urgency to urinate and so it should not be used in people with urinary retention. Darifenacin is a competitive muscarinic receptor antagonist. In vitro studies using human recombinant muscarinic receptor subtypes show that darifenacin has greater affinity for the M3 receptor than for the other known muscarinic receptors (9 and 12-fold greater affinity for M3 compared to M1 and M5, respectively, and 59-fold greater affinity for M3 compared to both M2 and M4). Muscarinic receptors play an important role in several major cholinergically mediated functions, including contractions of the urinary bladder smooth muscle and stimulation of salivary secretion. Possible side effects of using derifenacin may include dry mouth, constipation, stomach pain, and weakness.

Proteins
Inositol 1,4,5-trisphosphate receptor type 1 (ITPR1, Q14643); Protein kinase C alpha type (PRKCA, P17252); Voltage-dependent P/Q-type calcium channel subunit alpha-1A (CACNA1A, O00555); Voltage-dependent L-type calcium channel subunit beta-1 (CACNB1, Q02641); Voltage-dependent calcium channel subunit alpha-2/delta-2 (CACNA2D2, Q9NY47); Myosin light chain kinase, smooth muscle (MYLK, Q15746); Muscarinic acetylcholine receptor M3 (CHRM3, P20309); Myosin light chain 3 (MYL3, P08590); Calmodulin-1 (CALM1, P0DP23); Phospholipase; Calmodulin; Kinase

Genes in the diagram
GNAQ, PLCB1, PPP1CB

Compounds and other labels in the diagram
Activation; Calcium; Darifenacin; diacylglycerol; Inhibition; Inositol 1,4,5-trisphosphate; Magnesium; Manganese; Phosphatidylinositol 4,5-bisphosphate; Protein

References
PMID 29126136, PMID 37173539, PMID 36897601, PMID 6385987, PMID 7925473, PMID 12508121, PMID 3417683, PMID 3357795, PMID 2789520, PMID 11118617, PMID 10760467, PMID 9628581, PMID 10198165, PMID 8575746, PMID 9160829, PMID 7945203, PMID 7852357

Pathway: Darifenacin Action Pathway (SMP0126379, PW127974)